perfluorooctane sulfonic acid (part 2 of 4)
Homo sapiens, Comparative Toxicogenomics Database, MeSH C076994

- [perfluorooctanoic acid co-treated with perfluorooctane sulfonic acid co-treated with perfluorohexanesulfonic acid] promotes the reaction [FSHB protein results in increased expression of CYP19A1 protein] (PMID 38603627)
- [Tetrachlorodibenzodioxin co-treated with 3,4,5,3',4'-pentachlorobiphenyl co-treated with 2,4,5,2',4',5'-hexachlorobiphenyl co-treated with perfluorooctane sulfonic acid co-treated with hexabromocyclododecane co-treated with 2,2',4,4'-tetrabromodiphenyl ether co-treated with tributyltin co-treated with methylmercuric chloride] results in increased expression of CYP19A1 mRNA (PMID 25765474)
- [Tetrachlorodibenzodioxin co-treated with 3,4,5,3',4'-pentachlorobiphenyl co-treated with 2,4,5,2',4',5'-hexachlorobiphenyl co-treated with perfluorooctane sulfonic acid] results in increased expression of CYP19A1 mRNA (PMID 25765474)
- [Tetrachlorodibenzodioxin co-treated with 3,4,5,3',4'-pentachlorobiphenyl co-treated with 2,4,5,2',4',5'-hexachlorobiphenyl co-treated with perfluorooctane sulfonic acid co-treated with hexabromocyclododecane co-treated with 2,2',4,4'-tetrabromodiphenyl ether co-treated with tributyltin co-treated with methylmercuric chloride] results in increased expression of CYP1A1 mRNA (PMID 25765474)
- [Tetrachlorodibenzodioxin co-treated with 3,4,5,3',4'-pentachlorobiphenyl co-treated with 2,4,5,2',4',5'-hexachlorobiphenyl co-treated with perfluorooctane sulfonic acid] results in increased expression of CYP1A1 mRNA (PMID 25765474)
- perfluorooctane sulfonic acid inhibits the reaction [CYP1A2 protein results in increased oxidation of Oxazines] (PMID 21964418)
- perfluorooctane sulfonic acid inhibits the reaction [CYP2A6 protein results in increased hydroxylation of coumarin] (PMID 21964418)
- [perfluorooctane sulfonic acid co-treated with perfluorooctanoic acid co-treated with perfluorohexanesulfonic acid] results in increased expression of CYP2B6 mRNA (PMID 38117326)
- [perfluorooctane sulfonic acid co-treated with perfluorooctanoic acid co-treated with perfluoro-n-nonanoic acid co-treated with perfluorohexanesulfonic acid] results in increased expression of CYP2B6 mRNA (PMID 38117326)
- perfluorooctane sulfonic acid inhibits the reaction [CYP2B6 protein results in increased oxidation of 7-ethoxy-4-trifluoromethylcoumarin] (PMID 21964418)
- perfluorooctane sulfonic acid inhibits the reaction [CYP2C19 protein results in increased oxidation of Mephenytoin] (PMID 21964418)
- perfluorooctane sulfonic acid inhibits the reaction [CYP2C8 protein results in increased hydroxylation of Paclitaxel] (PMID 21964418)
- perfluorooctane sulfonic acid inhibits the reaction [CYP2C9 protein results in increased hydroxylation of Diclofenac] (PMID 21964418)
- perfluorooctane sulfonic acid inhibits the reaction [CYP2D6 protein results in increased oxidation of bufuralol] (PMID 21964418)
- perfluorooctane sulfonic acid inhibits the reaction [CYP2E1 protein results in increased oxidation of Chlorzoxazone] (PMID 21964418)
- [perfluorooctane sulfonic acid co-treated with perfluorooctanoic acid co-treated with perfluorohexanesulfonic acid] results in increased expression of CYP3A4 mRNA (PMID 38117326)
- [perfluorooctane sulfonic acid co-treated with perfluorooctanoic acid co-treated with perfluoro-n-nonanoic acid co-treated with perfluorohexanesulfonic acid] results in increased expression of CYP3A4 mRNA (PMID 38117326)
- perfluorooctane sulfonic acid inhibits the reaction [CYP3A4 protein results in increased oxidation of Testosterone] (PMID 21964418)
- [perfluorooctane sulfonic acid binds to CYP3A7 protein] which results in decreased activity of CYP3A7 protein (PMID 36638633)
- PPARA protein inhibits the reaction [perfluorooctane sulfonic acid results in increased expression of CYP4A10 mRNA] (PMID 34861291)
- [perfluorooctane sulfonic acid co-treated with perfluorooctanoic acid co-treated with perfluoro-n-nonanoic acid co-treated with perfluorohexanesulfonic acid] results in decreased expression of CYP7A1 mRNA (PMID 38117326)
- [bisphenol A co-treated with perfluorooctane sulfonic acid] results in decreased expression of DPPA5 mRNA (PMID 37834465)
- [bisphenol S co-treated with perfluorooctane sulfonic acid] results in decreased expression of DPPA5 mRNA (PMID 37834465)
- [perfluorooctanoic acid co-treated with perfluorooctane sulfonic acid co-treated with perfluorohexanesulfonic acid] results in decreased expression of DRC5 mRNA (PMID 38603627)
- [perfluorooctane sulfonic acid affects the methylation of EBF1 gene] which affects the expression of EBF1 mRNA (PMID 32653021, 32653021)
- perfluorooctane sulfonic acid inhibits the reaction [Estradiol results in increased expression of EGR3 mRNA] (PMID 33111528)
- ESR1 protein affects the reaction [[Hydrocarbons, Chlorinated co-treated with perfluorooctanoic acid co-treated with perfluorooctane sulfonic acid co-treated with 2,4,5,2',4',5'-hexachlorobiphenyl co-treated with Hexachlorobenzene] results in increased secretion of IGF1 protein] (PMID 31923581)
- perfluorooctane sulfonic acid binds to and results in increased activity of ESR1 protein (PMID 21163906)
- perfluorooctane sulfonic acid binds to [ESR1 protein binds to Estradiol] (PMID 33111528)
- perfluorooctane sulfonic acid promotes the reaction [Estradiol results in increased activity of ESR2 protein] (PMID 29601859)
- [perfluorooctane sulfonic acid co-treated with perfluorooctanoic acid co-treated with perfluorohexanesulfonic acid] results in increased expression of FABP1 mRNA (PMID 38117326)
- [perfluorooctane sulfonic acid co-treated with perfluorooctanoic acid co-treated with perfluoro-n-nonanoic acid co-treated with perfluorohexanesulfonic acid] affects the expression of FABP1 mRNA (PMID 38117326)
- [perfluorooctanoic acid co-treated with perfluorooctane sulfonic acid co-treated with perfluorohexanesulfonic acid] results in decreased expression of FBN3 mRNA (PMID 38603627)
- [perfluorooctanoic acid co-treated with perfluorooctane sulfonic acid co-treated with perfluorohexanesulfonic acid] results in increased expression of FGF20 mRNA (PMID 38603627)
- [perfluorooctanoic acid co-treated with perfluorooctane sulfonic acid co-treated with perfluorohexanesulfonic acid] results in decreased expression of H3-4 mRNA (PMID 38603627)
- [perfluorooctanoic acid co-treated with perfluorooctane sulfonic acid co-treated with perfluorohexanesulfonic acid] results in decreased expression of H4C12 mRNA (PMID 38603627)
- [perfluorooctane sulfonic acid co-treated with perfluorooctanoic acid co-treated with perfluoro-n-nonanoic acid co-treated with perfluorohexanesulfonic acid] results in decreased expression of HMGCR mRNA (PMID 38117326)
- [perfluorooctane sulfonic acid co-treated with perfluorooctanoic acid co-treated with perfluorohexanesulfonic acid] results in increased expression of HMGCS2 mRNA (PMID 38117326)
- [perfluorooctane sulfonic acid co-treated with perfluorooctanoic acid co-treated with perfluoro-n-nonanoic acid co-treated with perfluorohexanesulfonic acid] affects the expression of HMGCS2 mRNA (PMID 38117326)
- MIR155 mRNA promotes the reaction [perfluorooctane sulfonic acid results in decreased expression of HMOX1 protein] (PMID 26844784)
- [perfluorooctanoic acid co-treated with perfluorooctane sulfonic acid co-treated with perfluorohexanesulfonic acid] results in increased expression of HNRNPCL4 mRNA (PMID 38603627)
- perfluorooctane sulfonic acid inhibits the reaction [Hydrocortisone results in increased expression of HSD11B1] (PMID 27288094)
- [perfluorooctanoic acid co-treated with perfluorooctane sulfonic acid co-treated with Dichlorodiphenyl Dichloroethylene co-treated with 2,4,5,2',4',5'-hexachlorobiphenyl co-treated with Hexachlorobenzene] results in increased expression of HSD3B1 mRNA (PMID 34311058)
- [perfluorooctanoic acid co-treated with perfluorooctane sulfonic acid co-treated with Dichlorodiphenyl Dichloroethylene co-treated with 2,4,5,2',4',5'-hexachlorobiphenyl co-treated with Hexachlorobenzene] results in increased expression of HSD3B1 protein (PMID 34311058)
- STF-31 inhibits the reaction [[perfluorooctanoic acid co-treated with perfluorooctane sulfonic acid co-treated with Dichlorodiphenyl Dichloroethylene co-treated with 2,4,5,2',4',5'-hexachlorobiphenyl co-treated with Hexachlorobenzene] results in increased expression of HSD3B1 protein] (PMID 34311058)
- 1,3-bis(4-hydroxyphenyl)-4-methyl-5-(4-(2-piperidinylethoxy)phenol)-1H-pyrazole inhibits the reaction [[Hydrocarbons, Chlorinated co-treated with perfluorooctanoic acid co-treated with perfluorooctane sulfonic acid co-treated with 2,4,5,2',4',5'-hexachlorobiphenyl co-treated with Hexachlorobenzene] results in increased expression of IGF1 mRNA] (PMID 31923581)
- 1,3-bis(4-hydroxyphenyl)-4-methyl-5-(4-(2-piperidinylethoxy)phenol)-1H-pyrazole inhibits the reaction [[Hydrocarbons, Chlorinated co-treated with perfluorooctanoic acid co-treated with perfluorooctane sulfonic acid co-treated with 2,4,5,2',4',5'-hexachlorobiphenyl co-treated with Hexachlorobenzene] results in increased secretion of IGF1 protein] (PMID 31923581)
- [Hydrocarbons, Chlorinated co-treated with perfluorooctanoic acid co-treated with perfluorooctane sulfonic acid co-treated with 2,4,5,2',4',5'-hexachlorobiphenyl co-treated with Hexachlorobenzene] results in increased expression of and results in increased secretion of IGF1 protein (PMID 31923581)
- [Hydrocarbons, Chlorinated co-treated with perfluorooctanoic acid co-treated with perfluorooctane sulfonic acid co-treated with 2,4,5,2',4',5'-hexachlorobiphenyl co-treated with Hexachlorobenzene] results in increased expression of IGF1 mRNA (PMID 31923581)
- [perfluorooctanoic acid co-treated with perfluorooctane sulfonic acid co-treated with Dichlorodiphenyl Dichloroethylene co-treated with 2,4,5,2',4',5'-hexachlorobiphenyl co-treated with Hexachlorobenzene] results in increased phosphorylation of IGF1R protein (PMID 33571556)
- [Hydrocarbons, Chlorinated co-treated with perfluorooctanoic acid co-treated with perfluorooctane sulfonic acid co-treated with 2,4,5,2',4',5'-hexachlorobiphenyl co-treated with Hexachlorobenzene] affects the expression of IGFBP2 mRNA (PMID 31923581)
- [Hydrocarbons, Chlorinated co-treated with perfluorooctanoic acid co-treated with perfluorooctane sulfonic acid co-treated with 2,4,5,2',4',5'-hexachlorobiphenyl co-treated with Hexachlorobenzene] affects the expression of IGFBP3 mRNA (PMID 31923581)
- [perfluorooctanoic acid co-treated with perfluorooctane sulfonic acid co-treated with perfluorohexanesulfonic acid] results in increased expression of IL17B mRNA (PMID 38603627)
- perfluorooctane sulfonic acid inhibits the reaction [Cortisone results in decreased expression of IL1B] (PMID 27288094)
- perfluorooctane sulfonic acid inhibits the reaction [Cortisone results in decreased expression of IL6] (PMID 27288094)
- perfluorooctane sulfonic acid inhibits the reaction [Lipopolysaccharides results in increased secretion of IL6 protein] (PMID 21075133)
- perfluorooctane sulfonic acid promotes the reaction [Glucose results in increased secretion of INS protein] (PMID 35457000)
- perfluorooctane sulfonic acid results in increased expression of and results in increased secretion of INS protein (PMID 35457000)
- perfluorooctane sulfonic acid inhibits the reaction [IYD protein results in increased metabolism of Monoiodotyrosine] (PMID 33352258)
- acetovanillone inhibits the reaction [perfluorooctane sulfonic acid results in increased expression of JUN mRNA] (PMID 36988283)
- acetovanillone inhibits the reaction [perfluorooctane sulfonic acid results in increased expression of JUN protein] (PMID 36988283)
- Cannabidiol inhibits the reaction [perfluorooctane sulfonic acid results in increased expression of JUN mRNA] (PMID 36988283)
- Cannabidiol inhibits the reaction [perfluorooctane sulfonic acid results in increased expression of JUN protein] (PMID 36988283)
- [perfluorooctanoic acid co-treated with perfluorooctane sulfonic acid co-treated with perfluorohexanesulfonic acid] results in increased expression of KCNK7 mRNA (PMID 38603627)
- [bisphenol A co-treated with perfluorooctane sulfonic acid] results in increased expression of KLF4 mRNA (PMID 37834465)
- [bisphenol A co-treated with perfluorooctanoic acid co-treated with bisphenol S co-treated with perfluorooctane sulfonic acid] results in increased expression of KLF4 mRNA (PMID 37834465)
- [bisphenol S co-treated with perfluorooctane sulfonic acid] results in increased expression of KLF4 mRNA (PMID 37834465)
- [perfluorooctanoic acid co-treated with perfluorooctane sulfonic acid co-treated with perfluorohexanesulfonic acid] results in decreased expression of LMNTD1 mRNA (PMID 38603627)
- perfluorooctane sulfonic acid promotes the reaction [Estradiol results in increased phosphorylation of MAPK1 protein] (PMID 26234195)
- perfluorooctane sulfonic acid promotes the reaction [Estradiol results in increased phosphorylation of MAPK3 protein] (PMID 26234195)
- acetovanillone inhibits the reaction [perfluorooctane sulfonic acid results in increased expression of MAPK8 mRNA] (PMID 36988283)
- acetovanillone inhibits the reaction [perfluorooctane sulfonic acid results in increased phosphorylation of MAPK8 protein] (PMID 36988283)
- Cannabidiol inhibits the reaction [perfluorooctane sulfonic acid results in increased expression of MAPK8 mRNA] (PMID 36988283)
- Cannabidiol inhibits the reaction [perfluorooctane sulfonic acid results in increased phosphorylation of MAPK8 protein] (PMID 36988283)
- perfluorooctane sulfonic acid results in increased phosphorylation of and results in increased activity of MAPK8 protein (PMID 34006824)
- [Tetrachlorodibenzodioxin co-treated with 3,4,5,3',4'-pentachlorobiphenyl co-treated with 2,4,5,2',4',5'-hexachlorobiphenyl co-treated with perfluorooctane sulfonic acid co-treated with hexabromocyclododecane co-treated with 2,2',4,4'-tetrabromodiphenyl ether co-treated with tributyltin co-treated with methylmercuric chloride] results in increased expression of MC2R mRNA (PMID 25765474)
- [Tetrachlorodibenzodioxin co-treated with 3,4,5,3',4'-pentachlorobiphenyl co-treated with 2,4,5,2',4',5'-hexachlorobiphenyl co-treated with perfluorooctane sulfonic acid] results in increased expression of MC2R mRNA (PMID 25765474)
- [perfluorooctanoic acid co-treated with perfluorooctane sulfonic acid co-treated with perfluorohexanesulfonic acid] results in decreased expression of MCHR1 mRNA (PMID 38603627)
- MIR155 mRNA promotes the reaction [perfluorooctane sulfonic acid results in decreased expression of and affects the localization of and results in decreased activity of NQO1 protein] (PMID 26844784)
- MIR155 mRNA promotes the reaction [perfluorooctane sulfonic acid results in decreased expression of NQO1 protein] (PMID 26844784)
- MIR155 mRNA promotes the reaction [perfluorooctane sulfonic acid results in increased cleavage of PARP1 protein] (PMID 26844784)
- [perfluorooctanoic acid co-treated with perfluorooctane sulfonic acid co-treated with perfluorohexanesulfonic acid] results in increased expression of MKI67 protein (PMID 38603627)
- [perfluorooctanoic acid co-treated with perfluorooctane sulfonic acid co-treated with Dichlorodiphenyl Dichloroethylene co-treated with 2,4,5,2',4',5'-hexachlorobiphenyl co-treated with Hexachlorobenzene] results in increased expression of and results in increased activity of MMP2 protein (PMID 33571556)
- [perfluorooctanoic acid co-treated with perfluorooctane sulfonic acid co-treated with Dichlorodiphenyl Dichloroethylene co-treated with 2,4,5,2',4',5'-hexachlorobiphenyl co-treated with Hexachlorobenzene] results in increased expression of MMP2 mRNA (PMID 33571556)
- picropodophyllin inhibits the reaction [[perfluorooctanoic acid co-treated with perfluorooctane sulfonic acid co-treated with Dichlorodiphenyl Dichloroethylene co-treated with 2,4,5,2',4',5'-hexachlorobiphenyl co-treated with Hexachlorobenzene] results in increased activity of MMP2 protein] (PMID 33571556)
- [perfluorooctanoic acid co-treated with perfluorooctane sulfonic acid co-treated with perfluorohexanesulfonic acid] results in increased expression of MMP7 mRNA (PMID 38603627)
- [bisphenol A co-treated with perfluorooctane sulfonic acid] results in decreased expression of NANOG mRNA (PMID 37834465)
- [bisphenol A co-treated with perfluorooctanoic acid co-treated with bisphenol S co-treated with perfluorooctane sulfonic acid] results in decreased expression of NANOG mRNA (PMID 37834465)
- [bisphenol S co-treated with perfluorooctane sulfonic acid] results in decreased expression of NANOG mRNA (PMID 37834465)
- perfluorooctane sulfonic acid results in decreased expression of and affects the localization of and results in decreased activity of NFE2L2 protein (PMID 26844784)
- acetovanillone inhibits the reaction [perfluorooctane sulfonic acid results in increased expression of NOX4 mRNA] (PMID 36988283)
- acetovanillone inhibits the reaction [perfluorooctane sulfonic acid results in increased expression of NOX4 protein] (PMID 36988283)
- Cannabidiol inhibits the reaction [perfluorooctane sulfonic acid results in increased expression of NOX4 mRNA] (PMID 36988283)
- Cannabidiol inhibits the reaction [perfluorooctane sulfonic acid results in increased expression of NOX4 protein] (PMID 36988283)
- [perfluorooctanoic acid co-treated with perfluorooctane sulfonic acid co-treated with perfluorohexanesulfonic acid] results in decreased expression of NOX4 mRNA (PMID 38603627)
- perfluorooctane sulfonic acid binds to and results in increased activity of NR1I2 protein (PMID 33049310)
- [perfluorooctane sulfonic acid co-treated with perfluoro-n-nonanoic acid] results in increased activity of NR1I2 protein (PMID 28115241)
- [perfluorooctane sulfonic acid co-treated with perfluorooctanoic acid] results in increased activity of NR1I2 protein (PMID 28115241)
- CID755673 inhibits the reaction [perfluorooctane sulfonic acid results in decreased expression of OCLN protein] (PMID 36106993)
- [perfluorooctanoic acid co-treated with perfluorooctane sulfonic acid co-treated with perfluorohexanesulfonic acid] results in increased expression of OPN5 mRNA (PMID 38603627)
- [perfluorooctane sulfonic acid co-treated with perfluorooctanoic acid co-treated with perfluorohexanesulfonic acid] results in increased expression of PDK4 mRNA (PMID 38117326)
- [perfluorooctane sulfonic acid co-treated with perfluorooctanoic acid co-treated with perfluoro-n-nonanoic acid co-treated with perfluorohexanesulfonic acid] affects the expression of PDK4 mRNA (PMID 38117326)
- perfluorooctane sulfonic acid inhibits the reaction [Colforsin results in increased expression of PGF mRNA] (PMID 33144174)
- [perfluorooctane sulfonic acid co-treated with perfluorooctanoic acid co-treated with perfluorohexanesulfonic acid] results in increased expression of PLIN2 mRNA (PMID 38117326)
- [perfluorooctane sulfonic acid co-treated with perfluorooctanoic acid co-treated with perfluoro-n-nonanoic acid co-treated with perfluorohexanesulfonic acid] results in increased expression of PLIN2 mRNA (PMID 38117326)
- [perfluorooctanoic acid co-treated with perfluorooctane sulfonic acid co-treated with perfluorohexanesulfonic acid] results in increased expression of PMCH mRNA (PMID 38603627)
- [perfluorooctane sulfonic acid co-treated with perfluorooctanoic acid co-treated with perfluorohexanesulfonic acid] results in increased expression of POR mRNA (PMID 38117326)
- [perfluorooctane sulfonic acid co-treated with perfluorooctanoic acid co-treated with perfluoro-n-nonanoic acid co-treated with perfluorohexanesulfonic acid] results in increased expression of POR mRNA (PMID 38117326)
- [perfluorooctanoic acid co-treated with perfluorooctane sulfonic acid co-treated with perfluorohexanesulfonic acid] results in decreased expression of POU3F1 mRNA (PMID 38603627)
- [bisphenol A co-treated with perfluorooctanoic acid co-treated with bisphenol S co-treated with perfluorooctane sulfonic acid] results in increased expression of POU5F1 mRNA (PMID 37834465)
- MK-886 inhibits the reaction [perfluorooctane sulfonic acid results in increased activity of PPARA protein] (PMID 17047030)
- perfluorooctane sulfonic acid binds to and results in increased activity of PPARG protein (PMID 33049310)
- PTK2 protein mutant form results in decreased susceptibility to perfluorooctane sulfonic acid (PMID 29150642)
- perfluorooctane sulfonic acid binds to and results in decreased activity of and results in increased expression of PTPN11 protein (PMID 27572461)
- [perfluorooctanoic acid co-treated with perfluorooctane sulfonic acid co-treated with perfluorohexanesulfonic acid] results in increased expression of PYY mRNA (PMID 38603627)
- perfluorooctane sulfonic acid inhibits the reaction [Lipopolysaccharides results in increased activity of RELA protein] (PMID 21075133)
- perfluorooctane sulfonic acid inhibits the reaction [Lipopolysaccharides results in increased phosphorylation of RELA protein] (PMID 21075133)
- [perfluorooctanoic acid co-treated with perfluorooctane sulfonic acid co-treated with perfluorohexanesulfonic acid] results in increased expression of RFPL4A mRNA (PMID 38603627)
- [perfluorooctanoic acid co-treated with perfluorooctane sulfonic acid co-treated with perfluorohexanesulfonic acid] results in increased expression of RIMBP3C mRNA (PMID 38603627)
- [perfluorooctanoic acid co-treated with perfluorooctane sulfonic acid co-treated with perfluorohexanesulfonic acid] results in decreased expression of SAP25 mRNA (PMID 38603627)
- [perfluorooctanoic acid co-treated with perfluorooctane sulfonic acid co-treated with perfluorohexanesulfonic acid] results in decreased expression of SCT mRNA (PMID 38603627)
- [perfluorooctanoic acid co-treated with perfluorooctane sulfonic acid co-treated with perfluorohexanesulfonic acid] results in increased expression of SDR9C7 mRNA (PMID 38603627)
- [perfluorooctanoic acid co-treated with perfluorooctane sulfonic acid co-treated with perfluorohexanesulfonic acid] results in increased expression of SIGLEC14 mRNA (PMID 38603627)
- SLC10A1 protein results in increased transport of perfluorooctane sulfonic acid (PMID 26001962)
- SLC10A2 protein results in increased transport of perfluorooctane sulfonic acid (PMID 26001962)
- [perfluorooctanoic acid co-treated with perfluorooctane sulfonic acid co-treated with perfluorohexanesulfonic acid] results in increased expression of SLC17A8 mRNA (PMID 38603627)
- perfluorooctane sulfonic acid inhibits the reaction [SLC22A11 protein results in increased uptake of Thyroxine] (PMID 38761188)
- SLC22A11 protein results in increased transport of perfluorooctane sulfonic acid (PMID 36436016)
- [perfluorooctanoic acid co-treated with perfluorooctane sulfonic acid co-treated with perfluorohexanesulfonic acid] results in increased expression of SLC22A2 mRNA (PMID 38603627)
- [perfluorooctanoic acid co-treated with perfluorooctane sulfonic acid co-treated with Dichlorodiphenyl Dichloroethylene co-treated with 2,4,5,2',4',5'-hexachlorobiphenyl co-treated with Hexachlorobenzene] results in decreased expression of SLC2A4 mRNA (PMID 34311058)
- [perfluorooctanoic acid co-treated with perfluorooctane sulfonic acid co-treated with Dichlorodiphenyl Dichloroethylene co-treated with 2,4,5,2',4',5'-hexachlorobiphenyl co-treated with Hexachlorobenzene] results in decreased expression of SLC2A4 protein (PMID 34311058)
- STF-31 inhibits the reaction [[perfluorooctanoic acid co-treated with perfluorooctane sulfonic acid co-treated with Dichlorodiphenyl Dichloroethylene co-treated with 2,4,5,2',4',5'-hexachlorobiphenyl co-treated with Hexachlorobenzene] results in decreased expression of SLC2A4 mRNA] (PMID 34311058)
- STF-31 inhibits the reaction [[perfluorooctanoic acid co-treated with perfluorooctane sulfonic acid co-treated with Dichlorodiphenyl Dichloroethylene co-treated with 2,4,5,2',4',5'-hexachlorobiphenyl co-treated with Hexachlorobenzene] results in decreased expression of SLC2A4 protein] (PMID 34311058)
